Organism: Anaplasma marginale (strain Florida)

Sub-pathway: dimethylallyl diphosphate from (2E)-4-hydroxy-3-methylbutenyl diphosphate
Step 1 of 1: 4-hydroxy-3-methylbut-2-enyl diphosphate reductase, gene ispH (AMF_597), UniProt B9KIX9, EC 1.17.7.4
  isopentenyl diphosphate + 2 oxidized [2Fe-2S]-[ferredoxin] + H2O = (2E)-4-hydroxy-3-methylbut-2-enyl diphosphate + 2 reduced [2Fe-2S]-[ferredoxin] + 2 H(+) [RHEA:24488]
  dimethylallyl diphosphate + 2 oxidized [2Fe-2S]-[ferredoxin] + H2O = (2E)-4-hydroxy-3-methylbut-2-enyl diphosphate + 2 reduced [2Fe-2S]-[ferredoxin] + 2 H(+) [RHEA:24825]
  Cofactors: [4Fe-4S] cluster
  Function: Catalyzes the conversion of 1-hydroxy-2-methyl-2-(E)-butenyl 4-diphosphate (HMBPP) into a mixture of isopentenyl diphosphate (IPP) and dimethylallyl diphosphate (DMAPP). Acts in the terminal step of the DOXP/MEP pathway for isoprenoid precursor biosynthesis.
  Evidence for the pathway: by sequence model

Pathway: dimethylallyl diphosphate biosynthesis (isoprenoid biosynthesis) in Anaplasma marginale (strain Florida).
